Pathway figure: Brief summary of the possible mechanisms of KSHV-mediated pathogenesis at the cellular level
Paper: Towards Better Understanding of KSHV Life Cycle: from Transcription and Posttranscriptional Regulations to Pathogenesis. Lijun Yan, et al. Virol Sin. 2019 Apr;34(2):135-161. PMC6513836, F7
Possible Homo sapiens genes, matched automatically to the figure's text: FAS, SMAD1, CDK6, IL10, IL6, IL18, JAG1, HES1, HEY1, NOTCH1, PRD

Caption: A brief summary of the possible mechanisms of KSHV-mediated pathogenesis at the cellular level. Shown in the diagram are viral lytic proteins in orange and viral latent proteins in green. (i) KSHV vGPCR, K1, K15, and vIL-6 proteins activate the PI3 Kγ/AKT, MAPK, JAK/STAT, NF-κB, MEK/ERK/JNK signaling pathways for infected cells to secrete a number of cytokines and chemokines, such as IL-6/8/10/1β, GM-CSF and VEGF; KSHV miR-K5/9/10a also induced the cytokines secretion. miR-K2/3/5/6 can induce angiogenesis-related factors, like VEGFA; (ii) KSHV encodes three chemokine homologs: viral CC-chemokine ligand-1-3 (vCCL1-K6, vCCL2-K4 and vCCL3-K4.1) to downregulate cellular immune response; (iii) KSHV RTA up-regulates the Notch ligand JAG1 by interacting with LEF1 and triggers Notch activation in neighboring cells. The activated Notch inhibits KSHV reactivation in those neighboring cells. It provides an insight into the mechanism by which a minority of viruses undergoes reactivation, while the majority maintains a persistent latent infection in KS tissues; (iv) v-FLIP in the infected cells inhibits the activation of pro-caspase-8 and has the ability to induce the expression of anti-apoptotic proteins via activation of NF-κB to upregulate pro-survival genes expression. vBcl-2, a homolog of cellular Bcl-2, inhibits apoptosis via tightly binding proapoptotic peptides. KSHV miR-K10a blocks TWEAK-induced apoptosis; (v) LANA affects the BMP signaling pathway and converts it to an oncogenic BMP-Smad1-Id pathway, which might contribute to the pathogenesis of KSHV-induced malignancies; (vi) KSHV LANA binds to and blocks p53-transcriptional activity to inhibit p53-induced cell death. LANA also binds and inactivates pRb, thereby removing the inhibition of pRb-induced cell cycle arrest. LANA binds to GSK-3β and thus accumulates unphosphorylated β-catenin, which in turn affects the cell cycle. v-Cyclin regulates the cell cycle and cell proliferation by constitutive activation of cellular cyclin-dependent kinase 6. vIRF-3 acts as a transcriptional activator on genes controlled by cellular IRF-3 and IRF-7. Further, vIRF-3 negatively regulates p53 protein stability, thereby inhibits p53-mediated activation of p21 gene transcription.
